Microbial metabolism in diverse environments (KEGG pathway; reactions matched in BKMS-react) (part 10 of 11)

- assimilatory sulfite reductase (ferredoxin) (EC 1.8.7.1) [Arabidopsis thaliana SIR]: hydrogen sulfide + 3 oxidized ferredoxin + 3 H2O = sulfite + 3 reduced ferredoxin + 6 H+
   note: natural substrates
   ids: KEGG R00859; MetaCyc SULFITE-REDUCTASE-FERREDOXIN-RXN; SABIO-RK 1195; BRENDA BR40346,BS461616
- aldehyde ferredoxin oxidoreductase (EC 1.2.7.5): D-Glyceraldehyde + H2O + Oxidized ferredoxin <=> D-Glycerate + H+ + Reduced ferredoxin
   note: natural substrates, protein
   ids: KEGG R08571
- alcohol dehydrogenase (EC 1.1.1.1) [Homo sapiens ADH1A, ADH1B, ADH1C, ADH6, ADH7, ADH5; Mus musculus Adh1, Adh7, Adh5; Saccharomyces cerevisiae S288C ADH1, ADH2, ADH3, ADH4, ADH5, SFA1; Escherichia coli K-12 yiaY, adhE, adhP, eutG, frmA; Arabidopsis thaliana ADH1, At1g22430, At1g22440, At1g32780, At1g64710, At4g22110, At5g24760, At5g42250, ADH2]; 1,3-propanediol dehydrogenase (EC 1.1.1.202); methanol dehydrogenase (EC 1.1.1.244); alcohol dehydrogenase [NAD(P)+] (EC 1.1.1.71) [Homo sapiens CBR1; Mus musculus Cbr1]; (R)-specific secondary alcohol dehydrogenase (NADH) (EC 1.1.1.B4): methanol + NAD+ = formaldehyde + NADH + H+
   note: natural substrates
   ids: KEGG R00605; MetaCyc METHANOL-DEHYDROGENASE-RXN; SABIO-RK 997; BRENDA BR29280
- alcohol oxidase (EC 1.1.3.13); cholesterol oxidase (EC 1.1.3.6): methanol + O2 = methanal + H2O2
   note: natural substrates
   ids: KEGG R00608; MetaCyc METHANOL-OXIDASE-RXN; BRENDA BS188877
- sulfopyruvate decarboxylase (EC 4.1.1.79); phosphonopyruvate decarboxylase (EC 4.1.1.82): 3-sulfopyruvate = 2-sulfoacetaldehyde + CO2
   note: Requires thiamine diphosphate; natural substrates
   ids: KEGG R05774; MetaCyc R231-RXN; SABIO-RK 5366; BRENDA BR47974
- palmitoyl-CoA hydrolase (EC 3.1.2.2) [Homo sapiens ACOT11, ACOT13, ACOT1, ACOT2, ACOT4, ACOT8, ACOT9, BAAT, ACOT7, MBLAC2, PLA2G6, PPT1; Mus musculus Acot11, Acot13, Acot1, Acot2, Acot3, Acot5, Acot8, Acot9, Baat, Acot7, Mblac2, Pla2g6; Saccharomyces cerevisiae S288C TES1; Escherichia coli K-12 tesA; Arabidopsis thaliana ACH2]; acyl-CoA hydrolase (EC 3.1.2.20) [Saccharomyces cerevisiae S288C ATF1; Escherichia coli K-12 tesB, yigI; Arabidopsis thaliana CNTE1, ACH2]; 4-hydroxybenzoyl-CoA thioesterase (EC 3.1.2.23): 4-Hydroxybenzoyl-CoA + H2O = 4-hydroxybenzoate + CoA
   note: natural substrates
   ids: KEGG R01301; MetaCyc 3.1.2.23-RXN; SABIO-RK 1516; BRENDA BR2508
- glutaryl-CoA dehydrogenase (ETF) (EC 1.3.8.6) [Homo sapiens GCDH; Mus musculus Gcdh]; no enzyme assigned; methylcrotonoyl-CoA carboxylase (EC 6.4.1.4) [Homo sapiens MCCC1, MCCC2; Mus musculus Mccc1, Mccc2; Arabidopsis thaliana MCCA, MCCB]; glutaconyl-CoA decarboxylase (EC 7.2.4.5): (E)-glutaconyl-CoA = crotonyl-CoA + CO2
   note: following after R10074 (ec 1.3.8.6)   requires Na+ and acts as a sodium pump (ec 7.2.4.5); natural substrates
   ids: KEGG R03028; MetaCyc GLUTACONYL-COA-DECARBOXYLASE-RXN; SABIO-RK 2878; BRENDA BR50094
- no enzyme assigned; 5-formyl-3-hydroxy-2-methylpyridine 4-carboxylic acid 5-dehydrogenase (EC 1.2.1.100): 5-formyl-3-hydroxy-2-methylpyridine-4-carboxylate + NAD+ + H2O = 3-hydroxy-2-methylpyridine-4,5-dicarboxylate + NADH + H+
   note: natural substrates
   ids: KEGG R04524; MetaCyc RXN-8756; SABIO-RK 4202; BRENDA BR52387
- 1,2-dihydroxynaphthalene dioxygenase (EC 1.13.11.56): naphthalene-1,2-diol + O2 = 2-hydroxy-2H-chromene-2-carboxylate
   note: multi-step reaction; natural substrates, multi-step reaction
   ids: KEGG R04117; MetaCyc RXN-8612; SABIO-RK 3841; BRENDA BR49141
- phosphonopyruvate decarboxylase (EC 4.1.1.82): 3-phosphonopyruvate = 2-phosphonoacetaldehyde + CO2
   note: natural substrates
   ids: KEGG R04053; MetaCyc 4.1.1.82-RXN; SABIO-RK 3786; BRENDA BR48645
- 2-keto-3-deoxy-L-rhamnonate aldolase (EC 4.1.2.53) [Escherichia coli K-12 rhmA]: 2-dehydro-3-deoxy-L-rhamnonate = pyruvate + (S)-lactaldehyde
   note: natural substrates
   ids: KEGG R02261; MetaCyc RXN0-5433; BRENDA BR50712
- no enzyme assigned: 2,6-Dibromophenol <=> 2,6-Dibromohydroquinone
   note: unclear reaction; natural substrates
   ids: KEGG R07784
-  (EC SPONTANEOUS): 1-Methoxypyrene-6,7-oxide <=> 1-Hydroxy-6-methoxypyrene
   note: non-enzymatic; natural substrates
   ids: KEGG R09179
- fructose-bisphosphatase (EC 3.1.3.11) [Homo sapiens FBP1, FBP2; Mus musculus Fbp1, Fbp2; Saccharomyces cerevisiae S288C FBP1; Escherichia coli K-12 fbp, yggF, glpX; Arabidopsis thaliana CFBP1, CYFBP; Bacillus subtilis subsp. subtilis str. 168 fbp, glpX]; N-acylneuraminate-9-phosphatase (EC 3.1.3.29) [Homo sapiens NANP; Mus musculus Nanp]; sedoheptulose-bisphosphatase (EC 3.1.3.37) [Saccharomyces cerevisiae S288C SHB17; Arabidopsis thaliana At3g55800]; 3'(2'),5'-bisphosphate nucleotidase (EC 3.1.3.7) [Homo sapiens BPNT1, BPNT2; Mus musculus Bpnt1, Bpnt2; Saccharomyces cerevisiae S288C MET22; Escherichia coli K-12 cysQ; Arabidopsis thaliana SAL1, SAL2, SAL3, SAL4, AHL, At4g05090; Bacillus subtilis subsp. subtilis str. 168 nrnA]: D-fructose 1,6-bisphosphate + H2O = D-fructose 6-phosphate + phosphate
   note: natural substrates
   ids: KEGG R00762,R04780; MetaCyc F16BDEPHOS-RXN; SABIO-RK 10378,1117; BRENDA BR19198
- fructose-bisphosphate aldolase (EC 4.1.2.13) [Homo sapiens ALDOA, ALDOB, ALDOC; Mus musculus Aldoa, Aldob, Aldoc; Saccharomyces cerevisiae S288C FBA1; Escherichia coli K-12 fbaB, fbaA; Arabidopsis thaliana FBA4, FBA5, FBA6, FBA7, FBA8, FBA1, FBA2, FBA3; Bacillus subtilis subsp. subtilis str. 168 fbaA]; tagatose-bisphosphate aldolase (EC 4.1.2.40) [Escherichia coli K-12 gatY, kbaY]: D-fructose 1,6-bisphosphate = glycerone phosphate + D-glyceraldehyde 3-phosphate
   note: natural substrates
   ids: KEGG R01068,R01070; MetaCyc F16ALDOLASE-RXN; SABIO-RK 1338,3; BRENDA BR344,BS398846
- 2-hydroxy-6-oxo-6-(2-aminophenyl)hexa-2,4-dienoate hydrolase (EC 3.7.1.13): (2E,4E)-6-(2-aminophenyl)-2-hydroxy-6-oxohexa-2,4-dienoate + H2O = anthranilate + (2E)-2-hydroxypenta-2,4-dienoate
   note: natural substrates
   ids: KEGG R05365; MetaCyc RXN-11543; BRENDA BR49394
- methylxanthine N3-demethylase (EC 1.14.13.179): 3-methylxanthine + O2 + NADPH + H+ = xanthine + NADP+ + H2O + formaldehyde
   note: heteroxanthine demethylase; natural substrates
   ids: KEGG R07968; MetaCyc RXN-13109; BRENDA BR50581
- 7-methylxanthine demethylase (EC 1.14.13.128); methylxanthine N3-demethylase (EC 1.14.13.179): 3-methylxanthine + O2 + NADH + H+ = xanthine + NAD+ + H2O + formaldehyde
   note: natural substrates
   ids: KEGG R07967; MetaCyc RXN-13109_WOP; BRENDA BR50581_WOP
- methylxanthine N1-demethylase (EC 1.14.13.178): 1-methylxanthine + O2 + NADH + H+ = xanthine + NAD+ + H2O + formaldehyde
   note: natural substrates
   ids: KEGG R07969; MetaCyc RXN-13111_WOP; BRENDA BS422267
- 2,6-dihydroxypyridine 3-monooxygenase (EC 1.14.13.10): 2,6-dihydroxypyridine + NADH + H+ + O2 = 2,3,6-trihydroxypyridine + NAD+ + H2O
   note: natural substrates
   ids: KEGG R04130; MetaCyc 1.14.13.10-RXN; SABIO-RK 3851; BRENDA BR40437
- xanthine dehydrogenase (EC 1.17.1.4) [Homo sapiens XDH; Mus musculus Xdh; Escherichia coli K-12 xdhA, xdhB; Arabidopsis thaliana XDH1, XDH2; Bacillus subtilis subsp. subtilis str. 168 pucA, pucC, pucD, pucE]; xanthine oxidase (EC 1.17.3.2) [Homo sapiens XDH; Mus musculus Xdh]: xanthine + NAD+ + H2O = urate + NADH + H+
   note: natural substrates
   ids: KEGG R02103; MetaCyc RXN0-901; SABIO-RK 196; BRENDA BR48027
- glycine hydroxymethyltransferase (EC 2.1.2.1) [Homo sapiens SHMT1, SHMT2; Mus musculus Shmt1, Shmt2; Saccharomyces cerevisiae S288C SHM2, SHM1; Escherichia coli K-12 glyA; Arabidopsis thaliana SHM4, SHM5, SHM6, SHM7, SHM1, SHM2, SHM3; Bacillus subtilis subsp. subtilis str. 168 glyA]: 5,10-methylenetetrahydrofolate + glycine + H2O = tetrahydrofolate + L-serine
   note: natural substrates
   ids: KEGG R00945; MetaCyc GLYOHMETRANS-RXN; SABIO-RK 95; BRENDA BR40573
- 5-dehydro-2-deoxygluconokinase (EC 2.7.1.92) [Bacillus subtilis subsp. subtilis str. 168 iolC]: ATP + 5-dehydro-2-deoxy-D-gluconate = ADP + 6-phospho-5-dehydro-2-deoxy-D-gluconate
   note: genes: iolC; natural substrates
   ids: KEGG R05661; MetaCyc 5-DEHYDRO-2-DEOXYGLUCONOKINASE-RXN; BRENDA BR47816
- no enzyme assigned;  (EC 1.1.1): 2-Hydroxy-5-methylquinone + NADH + H+ <=> 2,4,5-Trihydroxytoluene + NAD+
   note: 2-hydroxy-5-methylquinone reductase; natural substrates
   ids: KEGG R09236; MetaCyc RXN-8822
- guanine deaminase (EC 3.5.4.3) [Homo sapiens GDA; Mus musculus Gda; Saccharomyces cerevisiae S288C GUD1; Escherichia coli K-12 guaD; Bacillus subtilis subsp. subtilis str. 168 guaD]; N-isopropylammelide isopropylaminohydrolase (EC 3.5.4.42); no enzyme assigned: ammelide + H2O = cyanuric acid + NH3
   note: natural substrates
   ids: KEGG R06967; MetaCyc RXN-8017; BRENDA BS367876
- nitroarene dioxygenase (EC 1.14.12.23): nitrobenzene + NADH + O2 = catechol + nitrite + NAD+
   note: natural substrates
   ids: KEGG R07706; MetaCyc RXN-3661; BRENDA BR51354
- benzaldehyde dehydrogenase (NAD+) (EC 1.2.1.28) [Homo sapiens ALDH1A1, ALDH1B1, ALDH3A1, ALDH3B1; Mus musculus Aldh1a1, Aldh1b1, Aldh3a1, Aldh3b1; Bacillus subtilis subsp. subtilis str. 168 yfmT]; benzaldehyde dehydrogenase (NADP+) (EC 1.2.1.7) [Homo sapiens ALDH3A1, ALDH3B1; Mus musculus Aldh3a1, Aldh3b1]: 3-Methylbenzaldehyde + NADP+ + H2O <=> m-Methylbenzoate + NADPH + H+
   note: natural substrates
   ids: KEGG R05664
- benzaldehyde dehydrogenase (NAD+) (EC 1.2.1.28) [Homo sapiens ALDH1A1, ALDH1B1, ALDH3A1, ALDH3B1; Mus musculus Aldh1a1, Aldh1b1, Aldh3a1, Aldh3b1; Bacillus subtilis subsp. subtilis str. 168 yfmT]; benzaldehyde dehydrogenase (NADP+) (EC 1.2.1.7) [Homo sapiens ALDH3A1, ALDH3B1; Mus musculus Aldh3a1, Aldh3b1]: 2-Methylbenzaldehyde + NADP+ + H2O <=> o-Toluate + NADPH + H+
   note: natural substrates
   ids: KEGG R05663
- 1,6-dihydroxycyclohexa-2,4-diene-1-carboxylate dehydrogenase (EC 1.3.1.25): (1R,6S)-1,6-dihydroxycyclohexa-2,4-diene-1-carboxylate + NAD+ = catechol + CO2 + NADH + H+
   note: BenD; natural substrates
   ids: KEGG R00813; MetaCyc 1.3.1.25-RXN; BRENDA BR48039,BS359444
- L-lactate dehydrogenase (EC 1.1.1.27) [Homo sapiens LDHAL6A, LDHAL6B, LDHA, LDHB, LDHC; Mus musculus Ldha, Ldhb, Ldhc; Bacillus subtilis subsp. subtilis str. 168 ldh]; D-lactate dehydrogenase (EC 1.1.1.28) [Escherichia coli K-12 ldhA]; L-2-hydroxycarboxylate dehydrogenase (NAD+) (EC 1.1.1.337); malate dehydrogenase (EC 1.1.1.37) [Homo sapiens MDH1, MDH2, PHGDH; Mus musculus Mdh1, Mdh2; Saccharomyces cerevisiae S288C MDH2, MDH1, MDH3; Escherichia coli K-12 mdh; Arabidopsis thaliana MDH1, MDH2, MDH3, At1g53240, At3g15020, At3g47520, PMDH1, PMDH2; Bacillus subtilis subsp. subtilis str. 168 mdh]; L-2-hydroxycarboxylate dehydrogenase [NAD(P)+] (EC 1.1.1.375); malate dehydrogenase (oxaloacetate-decarboxylating) (EC 1.1.1.38) [Homo sapiens ME2; Mus musculus Me2; Saccharomyces cerevisiae S288C MAE1; Escherichia coli K-12 maeA; Bacillus subtilis subsp. subtilis str. 168 mleA, maeA, malS]: (S)-lactate + NAD+ = pyruvate + NADH + H+
   note: natural substrates
   ids: KEGG R00703; MetaCyc L-LACTATE-DEHYDROGENASE-RXN; SABIO-RK 61; BRENDA BR29287
- glyoxylate reductase (EC 1.1.1.26) [Saccharomyces cerevisiae S288C GOR1]; L-lactate dehydrogenase (EC 1.1.1.27) [Homo sapiens LDHAL6A, LDHAL6B, LDHA, LDHB, LDHC; Mus musculus Ldha, Ldhb, Ldhc; Bacillus subtilis subsp. subtilis str. 168 ldh]; D-lactate dehydrogenase (EC 1.1.1.28) [Escherichia coli K-12 ldhA]; glycerate dehydrogenase (EC 1.1.1.29) [Arabidopsis thaliana HPR]; glyoxylate reductase (NADP+) (EC 1.1.1.79) [Homo sapiens GRHPR; Mus musculus Grhpr; Saccharomyces cerevisiae S288C GOR1; Escherichia coli K-12 ghrA, ghrB; Arabidopsis thaliana GLYR1, GLYR2, HPR2, HPR3]; glycerol-3-phosphate dehydrogenase (NAD+) (EC 1.1.1.8) [Homo sapiens GPD1L, GPD1; Mus musculus Gpd1l, Gpd1; Saccharomyces cerevisiae S288C GPD1, GPD2; Arabidopsis thaliana DHAPRD, GLY1, At3g07690, GPDHC1]; hydroxypyruvate reductase (EC 1.1.1.81) [Homo sapiens GRHPR; Mus musculus Grhpr; Saccharomyces cerevisiae S288C GOR1; Escherichia coli K-12 ghrA, ghrB; Arabidopsis thaliana HPR2, HPR3]; oxaloglycolate reductase (decarboxylating) (EC 1.1.1.92); glycolate dehydrogenase (EC 1.1.99.14) [Escherichia coli K-12 glcD, glcE, glcF; Bacillus subtilis subsp. subtilis str. 168 glcD, glcF]: glycolate + NAD+ = glyoxylate + NADH + H+
   note: natural substrates
   ids: KEGG R00717; MetaCyc GLYCOLATE-REDUCTASE-RXN,RXN-23229_WOP; SABIO-RK 425; BRENDA BR29285
- aldose reductase (EC 1.1.1.21) [Homo sapiens AKR1B1; Mus musculus Akr1b7, Akr1b8, Akr1b1; Saccharomyces cerevisiae S288C GRE3]; gluconate 2-dehydrogenase (EC 1.1.1.215) [Escherichia coli K-12 ghrB; Bacillus subtilis subsp. subtilis str. 168 yvcT]; hydroxyphenylpyruvate reductase (EC 1.1.1.237) [Escherichia coli K-12 hcxB]; glyoxylate reductase (EC 1.1.1.26) [Saccharomyces cerevisiae S288C GOR1]; glyoxylate reductase (NADP+) (EC 1.1.1.79) [Homo sapiens GRHPR; Mus musculus Grhpr; Saccharomyces cerevisiae S288C GOR1; Escherichia coli K-12 ghrA, ghrB; Arabidopsis thaliana GLYR1, GLYR2, HPR2, HPR3]; hydroxypyruvate reductase (EC 1.1.1.81) [Homo sapiens GRHPR; Mus musculus Grhpr; Saccharomyces cerevisiae S288C GOR1; Escherichia coli K-12 ghrA, ghrB; Arabidopsis thaliana HPR2, HPR3]; oxaloglycolate reductase (decarboxylating) (EC 1.1.1.92): glycolate + NADP+ = glyoxylate + NADPH + H+
   note: natural substrates
   ids: KEGG R00465; MetaCyc GLYOXYLATE-REDUCTASE-NADP+-RXN,RXN-23229; SABIO-RK 159; BRENDA BR29338
- alcohol oxidase (EC 1.1.3.13); (S)-2-hydroxy-acid oxidase (EC 1.1.3.15) [Homo sapiens HAO1, HAO2; Mus musculus Hao1, Hao2; Arabidopsis thaliana GLO1, GLO2, GLO5, GLO4, GLO3]: glycolate + O2 = glyoxylate + H2O2
   note: natural substrates
   ids: KEGG R00475; MetaCyc RXN-969; SABIO-RK 907; BRENDA BS257485
- assimilatory sulfite reductase (NADPH) (EC 1.8.1.2) [Saccharomyces cerevisiae S288C MET10, MET5; Escherichia coli K-12 cysI, cysJ; Bacillus subtilis subsp. subtilis str. 168 cysI, cysJ]: hydrogen sulfide + 3 NADP+ + 3 H2O = sulfite + 3 NADPH + 3 H+
   note: natural substrates
   ids: KEGG R00858; MetaCyc SULFITE-REDUCT-RXN; BRENDA BR36931
-  (EC 1.4): 4-Hydroxyaniline + H2O <=> p-Benzoquinone + Ammonia
   note: 4-aminophenol dehydrogenase   two-step reaction; natural substrates
   ids: KEGG R06852
- no enzyme assigned: 2-Hydroxy-4-(1-oxo-1,3-dihydro-2H-inden-2-ylidene)-but-2-enoic acid + H2O <=> 2-Formyl-1-indanone + Pyruvate
   note: aldorase reaction   Ref.: 1. Applied and Environmental Microbiology, Mar. 1997, 819-826; natural substrates
   ids: KEGG R05538
- no enzyme assigned: 2-Hydroxy-4-(2-oxo-1,3-dihydro-2H-inden-1-ylidene)but-2-enoic acid + H2O <=> 1-Formyl-2-indanone + Pyruvate
   note: natural substrates
   ids: KEGG R05544
- rhamnulose-1-phosphate aldolase (EC 4.1.2.19) [Escherichia coli K-12 rhaD]: L-Rhamnulose 1-phosphate = glycerone phosphate + (S)-lactaldehyde
   note: natural substrates
   ids: KEGG R02263; MetaCyc RHAMNULPALDOL-RXN; SABIO-RK 2230; BRENDA BR350
- toluene 4-monooxygenase (EC 1.14.13.236); toluene 2-monooxygenase (EC 1.14.13.243); 2-hydroxybiphenyl 3-monooxygenase (EC 1.14.13.44); phenol 2-monooxygenase (NADPH) (EC 1.14.13.7): 2-methylphenol + NADH + H+ + O2 = 3-methylcatechol + NAD+ + H2O
   note: natural substrates
   ids: KEGG R03608; MetaCyc O-CRESOL-METHYLCATECHOL-RXN; BRENDA BR52670
- phenol 2-monooxygenase (NADPH) (EC 1.14.13.7): 3-cresol + NADPH + H+ + O2 = 3-methylcatechol + NADP+ + H2O
   note: natural substrates
   ids: KEGG R03566; BRENDA BS440785
- 2,4-dichlorophenol 6-monooxygenase (EC 1.14.13.20); phenol 2-monooxygenase (NADPH) (EC 1.14.13.7): 4-chlorophenol + NADPH + O2 = 5-chlorocatechol + NADP+ + H2O
   note: natural substrates
   ids: KEGG R05441; MetaCyc RXN-10125; BRENDA BS386143
-  (EC 5.1.3): D-Allulose 6-phosphate <=> beta-D-Fructose 6-phosphate
   note: natural substrates
   ids: KEGG R09031; MetaCyc RXN0-304
- benzoylsuccinyl-CoA thiolase (EC 2.3.1.310): (S)-2-Benzoylsuccinyl-CoA + CoA <=> Benzoyl-CoA + Succinyl-CoA
   note: BbsB; natural substrates
   ids: KEGG R05587; MetaCyc RXN-904; BRENDA BR53486
- catechol 1,2-dioxygenase (EC 1.13.11.1): 4-fluorocatechol + O2 = 3-fluoro-cis,cis-muconate
   note: natural substrates
   ids: KEGG R08115; BRENDA BS260581
- 4-(2-carboxyphenyl)-2-oxobut-3-enoate aldolase (EC 4.1.2.34); trans-o-hydroxybenzylidenepyruvate hydratase-aldolase (EC 4.1.2.45): (3Z)-4-(2-carboxyphenyl)-2-oxobut-3-enoate + H2O = 2-formylbenzoate + pyruvate
   note: PhdJ; natural substrates
   ids: KEGG R03465,R07713; MetaCyc 4.1.2.34-RXN; BRENDA BR48320,BS363296
- no enzyme assigned: 9,10-Dihydroxyanthracene <=> Anthraquinone + 2 H+
   note: unclear reaction; natural substrates
   ids: KEGG R07689
- no enzyme assigned: 4-Carboxy-2-hydroxy-6-methoxy-6-oxohexa-2,4-dienoate + H2O <=> (1E)-4-Oxobut-1-ene-1,2,4-tricarboxylate + Methanol
   note: hydrolase; natural substrates
   ids: KEGG R09273
-  (EC SPONTANEOUS): 4-Carboxy-2-hydroxy-6-methoxy-6-oxohexa-2,4-dienoate <=> 2-Pyrone-4,6-dicarboxylate + Methanol
   note: spontaneous; natural substrates
   ids: KEGG R09274
- methylenetetrahydrofolate dehydrogenase (NAD+) (EC 1.5.1.15) [Homo sapiens MTHFD2L, MTHFD2; Mus musculus Mthfd2l, Mthfd2; Saccharomyces cerevisiae S288C MTD1]; methylenetetrahydrofolate dehydrogenase (NADP+) (EC 1.5.1.5) [Homo sapiens MTHFD1, MTHFD2L; Mus musculus Mthfd1, Mthfd2l; Saccharomyces cerevisiae S288C ADE3, MIS1; Escherichia coli K-12 folD; Arabidopsis thaliana FOLD1, FOLD2, FOLD3, FOLD4; Bacillus subtilis subsp. subtilis str. 168 folD]: 5,10-methylenetetrahydrofolate + NADP+ = 5,10-methenyltetrahydrofolate + NADPH + H+
   note: natural substrates
   ids: KEGG R01220; MetaCyc METHYLENETHFDEHYDROG-NADP-RXN; SABIO-RK 73; BRENDA BR36902,BS454753
- haloalkane dehalogenase (EC 3.8.1.5): 2,4,5-Trichloro-2,5-cyclohexadiene-1-ol + H2O <=> 2,5-Dichloro-2,5-cyclohexadiene-1,4-diol + Hydrochloric acid
   note: natural substrates
   ids: KEGG R05370
-  (EC SPONTANEOUS): 2,4,5-Trichloro-2,5-cyclohexadiene-1-ol <=> 2,5-Dichlorophenol + Hydrochloric acid
   note: spontaneous; natural substrates
   ids: KEGG R05484
- chlorobenzene dioxygenase (EC 1.14.12.26): chlorobenzene + NADH + H+ + O2 = (1R,2R)-3-chlorocyclohexa-3,5-diene-1,2-diol + NAD+
   note: chlorobenzene dioxygenase; natural substrates
   ids: KEGG R06856; MetaCyc RXN-9858; BRENDA BR52523
- pimeloyl-CoA dehydrogenase (EC 1.3.1.62): pimeloyl-CoA + NAD+ = 6-carboxyhex-2-enoyl-CoA + NADH + H+
   note: natural substrates
   ids: KEGG R05311; MetaCyc 1.3.1.62-RXN; BRENDA BR29441
- no enzyme assigned: trans-9(S),10(S)-Dihydrodiolphenanthrene <=> 9-Hydroxyphenanthrene + H2O
   note: unclear reaction; natural substrates
   ids: KEGG R07708
- 3-hydroxybutyryl-CoA dehydrogenase (EC 1.1.1.157) [Bacillus subtilis subsp. subtilis str. 168 mmgB]; 3-hydroxyacyl-CoA dehydrogenase (EC 1.1.1.35) [Homo sapiens EHHADH, HSD17B10, HADH; Mus musculus Ehhadh, Hsd17b10, Hadh; Escherichia coli K-12 fadB, fadJ; Arabidopsis thaliana AIM1, MFP2; Bacillus subtilis subsp. subtilis str. 168 fadN]: (3S)-3-hydroxyadipyl-CoA + NAD+ = 3-oxoadipyl-CoA + NADH + H+
   note: natural substrates
   ids: KEGG R06941; MetaCyc RXN0-2044; BRENDA BS417822
- no enzyme assigned;  (EC 3.5.4); N-isopropylammelide isopropylaminohydrolase (EC 3.5.4.42): N-cyclopropylammelide + H2O = cyanuric acid + cyclopropylamine
   note: N-cyclopropylammelide alkylamino hydrolase; natural substrates
   ids: KEGG R06972; MetaCyc RXN-8020; BRENDA BS367873
- anthranilate 3-monooxygenase (deaminating) (EC 1.14.13.35): anthranilate + NADPH + H+ + O2 = 2,3-dihydroxybenzoate + NADP+ + NH3
   note: the oxygen atom at the 3-position of the product, 2,3-   dihydroxybenzoate, originates from O2, while that at the 2-position   is derived from H2O.; natural substrates
   ids: KEGG R00980; MetaCyc 1.14.13.35-RXN; BRENDA BR40420
- anthranilate 1,2-dioxygenase (deaminating, decarboxylating) (EC 1.14.12.1): anthranilate + NADPH + H+ + O2 = catechol + CO2 + NADP+ + NH3
   note: NADH (see R00823); natural substrates
   ids: KEGG R00825; MetaCyc 1.14.12.1-RXN; BRENDA BR40446
- anthranilate 1,2-dioxygenase (deaminating, decarboxylating) (EC 1.14.12.1): anthranilate + NADH + H+ + O2 = catechol + CO2 + NAD+ + NH3
   note: NADPH (see R00825); natural substrates
   ids: KEGG R00823; MetaCyc 1.14.12.1-RXN_WOP; BRENDA BR40446_WOP
- medium-chain acyl-CoA ligase (EC 6.2.1.2) [Homo sapiens ACSM2A, ACSM2B, ACSF2, ACSL3, ACSL6, ACSM1, ACSM3, ACSM4, ACSM5, ACSM6; Mus musculus Acsf2, Acsl3, Acsl6, Acsm1, Acsm2, Acsm3, Acsm4, Acsm5; Arabidopsis thaliana AAE11, AAE7]; benzoate-CoA ligase (EC 6.2.1.25) [Homo sapiens ACSM2A, ACSM2B, ACSM1; Mus musculus Acsm1, Acsm2; Arabidopsis thaliana AAE20]; anthranilate-CoA ligase (EC 6.2.1.32): ATP + anthranilate + CoA = AMP + diphosphate + anthraniloyl-CoA
   note: natural substrates
   ids: KEGG R00982; MetaCyc AMINOBENZCOALIG-RXN; BRENDA BR48384
-  (EC 1.13.11); catechol 1,2-dioxygenase (EC 1.13.11.1);  (EC 1.13.11.M6): 3,5-dichlorocatechol + O2 = (2E,4E)-2,4-dichlorohexa-2,4-dienedioate
   note: 3,5-dichlorocatechol 1,2-dioxygenase; natural substrates
   ids: KEGG R05407; MetaCyc RXN-9855; BRENDA BS417851
- 2-hydroxymuconate-6-semialdehyde dehydrogenase (EC 1.2.1.85): 2-Hydroxy-5-methyl-cis,cis-muconic semialdehyde + NAD+ + H2O <=> 2-Hydroxy-5-methyl-cis,cis-muconate + NADH + H+
   note: natural substrates
   ids: KEGG R05353
- 2-hydroxymuconate-6-semialdehyde hydrolase (EC 3.7.1.9): 2-Hydroxy-5-methyl-cis,cis-muconic semialdehyde + H2O <=> Formate + 2-Hydroxy-cis-hex-2,4-dienoate
   note: Ref.1: J Biol Chem 1995 Mar 17;270(11):6403-411; natural substrates
   ids: KEGG R05865
- 3-dehydro-L-gulonate-6-phosphate decarboxylase (EC 4.1.1.85) [Escherichia coli K-12 sgbH, ulaD]: 3-dehydro-L-gulonate 6-phosphate + H+ = L-xylulose 5-phosphate + CO2
   note: natural substrates
   ids: KEGG R07125; MetaCyc RXN0-705; SABIO-RK 7628; BRENDA BR48551
-  (EC 4.2.1); 3-hydroxypropionyl-CoA dehydratase (EC 4.2.1.116); enoyl-CoA hydratase (EC 4.2.1.17) [Homo sapiens HADHA, ECHS1, EHHADH; Mus musculus Hadha, Echs1, Ehhadh; Escherichia coli K-12 fadB, fadJ, paaF; Arabidopsis thaliana AIM1, ECHIA, At4g16800, MFP2; Bacillus subtilis subsp. subtilis str. 168 fadB]: 3-hydroxypropanoyl-CoA = acryloyl-CoA + H2O
   note: natural substrates
   ids: KEGG R03045; MetaCyc RXN-6383; SABIO-RK 2892; BRENDA BR49125
- no enzyme assigned: 2-(4'-Chlorophenyl)-3,3-dichloropropenoate <=> 4-Chlorophenylacetate
   note: multi-step reaction (decarboxylation and dechlorination); natural substrates, multi-step reaction
   ids: KEGG R05474
-  (EC 5.5.1); 3-carboxy-cis,cis-muconate cycloisomerase (EC 5.5.1.2); no enzyme assigned: 3-Sulfomuconate <=> 4-Sulfolactone
   note: natural substrates
   ids: KEGG R05394; MetaCyc RXN-9732; BRENDA BS390762
- cis-1,2-dihydroxy-4-methylcyclohexa-3,5-diene-1-carboxylate dehydrogenase (EC 1.3.1.67): cis-1,2-dihydroxy-4-methylcyclohexa-3,5-diene-1-carboxylate + NADP+ = 4-methylcatechol + NADPH + H+ + CO2
   note: natural substrates
   ids: KEGG R05293; MetaCyc 1.3.1.67-RXN; BRENDA BR29445
- cis-1,2-dihydroxy-4-methylcyclohexa-3,5-diene-1-carboxylate dehydrogenase (EC 1.3.1.67): cis-1,2-dihydroxy-4-methylcyclohexa-3,5-diene-1-carboxylate + NAD+ = 4-methylcatechol + NADH + H+ + CO2
   note: natural substrates
   ids: KEGG R05292; MetaCyc 1.3.1.67-RXN_WOP; BRENDA BR29445_WOP
- aldehyde dehydrogenase (NAD+) (EC 1.2.1.3) [Homo sapiens ALDH1A1, ALDH1B1, ALDH3A2, ALDH3B2, ALDH7A1, ALDH9A1, ALDH2; Mus musculus Aldh1a1, Aldh1a7, Aldh1b1, Aldh3a2, Aldh3b2, Aldh3b3, Aldh7a1, Aldh9a1, Aldh2; Saccharomyces cerevisiae S288C ALD2, ALD3, HFD1; Arabidopsis thaliana ALDH22A1, ALDH2B4, ALDH2B7, ALDH2C4, ALDH3F1, ALDH3H1, ALDH3I1, ALDH7B4; Bacillus subtilis subsp. subtilis str. 168 ywdH, aldX, dhaS, aldY]: trans-3-Chloroallyl aldehyde + H2O <=> trans-3-Chloroacrylic acid + 2 H+
   note: aldehyde dehydrogenase; natural substrates
   ids: KEGG R05237
- aldehyde dehydrogenase (NAD+) (EC 1.2.1.3) [Homo sapiens ALDH1A1, ALDH1B1, ALDH3A2, ALDH3B2, ALDH7A1, ALDH9A1, ALDH2; Mus musculus Aldh1a1, Aldh1a7, Aldh1b1, Aldh3a2, Aldh3b2, Aldh3b3, Aldh7a1, Aldh9a1, Aldh2; Saccharomyces cerevisiae S288C ALD2, ALD3, HFD1; Arabidopsis thaliana ALDH22A1, ALDH2B4, ALDH2B7, ALDH2C4, ALDH3F1, ALDH3H1, ALDH3I1, ALDH7B4; Bacillus subtilis subsp. subtilis str. 168 ywdH, aldX, dhaS, aldY]: cis-3-Chloroallyl aldehyde + H2O <=> cis-3-Chloroacrylic acid + 2 H+
   note: aldehyde dehydrogenase; natural substrates
   ids: KEGG R05238
- 2,6-dioxo-6-phenylhexa-3-enoate hydrolase (EC 3.7.1.8): 2-Hydroxy-6-oxo-6-(4'-chlorophenyl)-hexa-2,4-dienoate + H2O <=> 4-Chlorobenzoate + 2-Hydroxy-2,4-pentadienoate
   note: BphD; natural substrates
   ids: KEGG R05359; SABIO-RK 4965
- no enzyme assigned; carbonyl reductase (NADPH) (EC 1.1.1.184) [Homo sapiens CBR1, CBR3, DHRS4; Mus musculus Cbr1, Cbr2, Cbr3, Dhrs4]; aryl-alcohol dehydrogenase (NADP+) (EC 1.1.1.91); 3-hydroxybenzyl-alcohol dehydrogenase (EC 1.1.1.97): 3-hydroxybenzyl alcohol + NADP+ = 3-hydroxybenzaldehyde + NADPH + H+
   note: natural substrates
   ids: KEGG R04136; MetaCyc 1.1.1.97-RXN; SABIO-RK 3857; BRENDA BR29353
- Chloromuconate cycloisomerase (EC 5.5.1.7): 3,5-Dichloro-2-methylmuconate <=> 3,5-Dichloro-2-methylmuconolactone
   note: natural substrates
   ids: KEGG R09215; MetaCyc RXN-10099
- Chloromuconate cycloisomerase (EC 5.5.1.7): 3,5-Dichloro-2-methylmuconate <=> 2-Chloro-5-methyl-cis-dienelactone + Hydrochloric acid
   note: natural substrates
   ids: KEGG R09221
- no enzyme assigned; Chloromuconate cycloisomerase (EC 5.5.1.7): 2-Fluoro-cis,cis-muconate <=> 5-Fluoromuconolactone
   note: natural substrates
   ids: KEGG R08119; MetaCyc RXN-10122
-  (EC 1.3.1): Phthalate 3,4-cis-dihydrodiol + NAD+ <=> 3,4-Dihydroxyphthalate + NADH + H+
   note: cis-3,4-dihydroxy-3,4-dihydrophthalate dehydrogenase; natural substrates
   ids: KEGG R09228; MetaCyc RXN5F9-56
-  (EC 3.7.1): cis,cis-2,4-Dihydroxy-5-methyl-6-oxo-2,4-hexadienoate + H2O <=> (S)-Methylmalonate semialdehyde + Pyruvate
   note: 2,4-dihydroxy-5-methyl-6-oxo-2,4-hexadienoate hydrolase; natural substrates
   ids: KEGG R09238
- Chloromuconate cycloisomerase (EC 5.5.1.7): 2,3,5-Trichloro-cis,cis-muconate <=> 2,5-Dichloro-carboxymethylenebut-2-en-4-olide + Hydrochloric acid
   note: tcbD; natural substrates
   ids: KEGG R06834
- 2-hydroxymuconate-6-semialdehyde hydrolase (EC 3.7.1.9): 2-Hydroxy-6-oxoocta-2,4,7-trienoate + H2O <=> 2-Hydroxy-2,4-pentadienoate + Acrylic acid
   note: natural substrates
   ids: KEGG R05362
- 1,2-dihydroxy-6-methylcyclohexa-3,5-dienecarboxylate dehydrogenase (EC 1.3.1.68): 1,2-dihydroxy-6-methylcyclohexa-3,5-dienecarboxylate + NAD+ = 3-methylcatechol + NADH + H+ + CO2
   note: natural substrates
   ids: KEGG R05314; MetaCyc 1.3.1.68-RXN; BRENDA BR29446
- no enzyme assigned: 3,4-Dihydroxy-3,4-dihydro-9-fluorenone <=> 4-Hydroxy-9-fluorenone + H2O
   note: natural substrates
   ids: KEGG R05543
-  (EC 5.1.2): 2-Hydroxy-2H-benzo[h]chromene-2-carboxylate <=> cis-4-(1'-Hydroxynaphth-2'-yl)-2-oxobut-3-enoate
   note: natural substrates
   ids: KEGG R05642
-  (EC 1.3.1): 1,6-Dihydroxy-5-methylcyclohexa-2,4-dienecarboxylate + NAD+ <=> 2,3-Dihydroxytoluene + CO2 + NADH + H+
   note: natural substrates
   ids: KEGG R05309
-  (EC 4.2.1): 1,2-Bis(4-hydroxyphenyl)-2-propanol <=> 4,4'-Dihydroxy-alpha-methylstilbene + H2O
   note: 1,2-bis(4-hydroxyphenyl)-2-proponol reductase; natural substrates
   ids: KEGG R06885; MetaCyc RXN-17422
- no enzyme assigned: 2,2-Bis(4-hydroxyphenyl)-1-propanol <=> 2,2-Bis(4-hydroxyphenyl)-propanoic acid
   note: unclear reaction; natural substrates
   ids: KEGG R06887
- 4-hydroxyacetophenone monooxygenase (EC 1.14.13.84);  (EC 1.1.1); (S)-1-phenylethanol dehydrogenase (EC 1.1.1.311); (S)-specific secondary alcohol dehydrogenase (EC 1.1.1.B3): 4'-hydroxyacetophenone + NADH + H+ = (S)-4-(1-hydroxyethyl)phenol + NAD+
   note: 1-(4'-hydroxyphenyl)ethanol dehydrogenase; natural substrates
   ids: KEGG R06891; MetaCyc RXN-9832; SABIO-RK 8917; BRENDA BS438878
-  (EC 1.13): 2,3-Bis(4-hydroxyphenyl)-1,2-propanediol <=> 4-Hydroxyphenacyl alcohol + 4-Hydroxybenzoate
   note: multi-step reaction (probably similar to R06885+R06886+R01293); natural substrates, multi-step reaction, generic
   ids: KEGG R06889
-  (EC 5.3.99): 2-Hydroxy-8-methylchromene-2-carboxylate <=> 2-Hydroxy-3-methylbenzalpyruvate
   note: 2-hydroxy-8-methylchromene-2-carboxylate isomerase; natural substrates
   ids: KEGG R06912
-  (EC 1.1): cis-1,2-Dihydroxy-1,2-dihydro-8-carboxynaphthalene <=> 1,2-Dihydroxy-8-carboxynaphthalene
   note: cis-1,2-dihydroxy-1,2-dihydro-8-carboxynaphthalene dehydrogenase; natural substrates
   ids: KEGG R06920
-  (EC 5.3.99): 2-Carboxy-2-hydroxy-8-carboxychromene <=> 2-Hydroxy-3-carboxybenzalpyruvate
   note: 2-carboxy-2-hydroxy-8-carboxychromene isomerase; natural substrates
   ids: KEGG R06922
-  (EC 4.1.1): 2-Hydroxyisophthalic acid <=> Salicylate + CO2
   note: 2-hydroxyisophthalate decarboxylase; natural substrates
   ids: KEGG R06925
- cis-1,2-dihydro-1,2-dihydroxynaphthalene dehydrogenase (EC 1.3.1.29): cis-1,2-Dihydroxy-1,2-dihydro-7-hydroxymethylnaphthalene + NAD+ <=> 1,2-Dihydroxy-7-hydroxymethylnaphthalene + NADH + H+
   note: natural substrates
   ids: KEGG R06931
-  (EC 5.3.99): 2-Hydroxy-7-hydroxymethylchromene-2-carboxylate <=> 2-Hydroxy-4-hydroxymethylbenzalpyruvate
   note: 2-hydroxy-7-hydroxymethylchromene-2-carboxylate isomerase; natural substrates
   ids: KEGG R06933
- no enzyme assigned: 3-[6-(Carboxymethylene)cyclohexa-2,4-dien-1-ylidene]-2-oxopropanate <=> 1,2-Dihydrophthalic acid
   note: unclear reaction; natural substrates
   ids: KEGG R07690
- catechol 1,2-dioxygenase (EC 1.13.11.1);  (EC 1.13.11.M6): 4-chlorocatechol + O2 = (2E,4Z)-3-chlorohexa-2,4-dienedioate
   note: catechol 1,2-dioxygenase; natural substrates
   ids: KEGG R04258; MetaCyc RXN-9870; BRENDA BS260575
- catechol 2,3-dioxygenase (EC 1.13.11.2) [Bacillus subtilis subsp. subtilis str. 168 catE]: 4-chlorocatechol + O2 = 5-chloro-2-hydroxymuconic semialdehyde
   note: Ref.: 1. Mol Cells 2000;10(4):475-479; natural substrates
   ids: KEGG R05406; BRENDA BS288969
-  (EC 3.7.1): 2-Hydroxy-6-oxo-6-(2-carboxyphenyl)-hexa-2,4-dienoate + H2O <=> Phthalate + 2-Hydroxy-2,4-pentadienoate
   note: 2-hydroxy-6-oxo-6-(2-carboxyphenyl)-hexa-2,4-dienoate hydrolase: FlnE; natural substrates
   ids: KEGG R07802
- no enzyme assigned: Thiobenzamide S,S-dioxide <=> Benzonitrile
   note: unclear reaction; natural substrates
   ids: KEGG R07838
- maleamate amidohydrolase (EC 3.5.1.107): maleamate + H2O = maleate + NH3
   note: natural substrates
   ids: KEGG R03540; MetaCyc RXN-646; SABIO-RK 3324; BRENDA BR49201
-  (EC 4.1.1): Phenanthrene-4,5-dicarboxylate <=> Phenanthrene-4-carboxylate + CO2
   note: phenanthrene-4,5-dicarboxylate decarboxylase; natural substrates
   ids: KEGG R09164
-  (EC 1.3): cis-3,4-Phenanthrenedihydrodiol-4-carboxylate <=> Phenanthrene-3,4-diol + CO2
   note: cis-3,4-phenanthrenedihydrodiol-4-carboxylate dehydrogenase; natural substrates
   ids: KEGG R09166
-  (EC SPONTANEOUS): 1-Hydroxypyrene-6,7-oxide <=> 1,6-Dihydroxypyrene
   note: non-enzymatic; natural substrates
   ids: KEGG R09172
-  (EC SPONTANEOUS): 1-Hydroxypyrene-7,8-oxide <=> 1,8-Dihydroxypyrene
   note: non-enzymatic; natural substrates
   ids: KEGG R09175
- no enzyme assigned: cis-4-(7-Hydroxtpyren-8-yl)-2-oxobut-3-enoate <=> 7,8-Dihydropyrene-8-carboxylate
   note: unclear reaction; natural substrates
   ids: KEGG R09202
-  (EC 4.1.1): 4,5-Chrysenedicarboxylate <=> 4-Chrysenecarboxylate + CO2
   note: 4,5-Chrysenedicarboxylate decarboxylase; natural substrates
   ids: KEGG R09207
-  (EC 4.1.1): 4,5-Chrysenedicarboxylate <=> 5-Chrysenecarboxylate + CO2
   note: 4,5-Chrysenedicarboxylate decarboxylase; natural substrates
   ids: KEGG R09208
- no enzyme assigned: 4-[2-(5-Carboxy-2-hydroxy-3-methoxyphenyl)-2-oxoethylidene]-2-hydroxy-2-pentenedioate + H2O <=> 5-Carboxyvanillic acid + 4-Methylene-2-oxoglutarate
   note: hydrolase, ligY; natural substrates
   ids: KEGG R09277
-  (EC 1.97.1): trans-1,2-Dichloroethene + 2 H+ <=> Vinyl chloride + Hydrochloric acid
   note: dichloroethene reductive dehalogenase; natural substrates
   ids: KEGG R05502
-  (EC 1.97.1): cis-1,2-Dichloroethene + 2 H+ <=> Vinyl chloride + Hydrochloric acid
   note: dichloroethene reductive dehalogenase; natural substrates
   ids: KEGG R05503
-  (EC 1.1): Chloral <=> Trichloroacetate
   note: dehydrogenase; natural substrates
   ids: KEGG R09150
-  (EC SPONTANEOUS): TCE epoxide <=> CO
   note: spontaneous; natural substrates
   ids: KEGG R09142
-  (EC SPONTANEOUS): TCE epoxide <=> Dichloroacetate
   note: spontaneous   multi-step reaction (see R07102+R07103); natural substrates, multi-step reaction
   ids: KEGG R09143
-  (EC SPONTANEOUS): TCE epoxide <=> Glyoxylate
   note: spontaneous; natural substrates
   ids: KEGG R09144
-  (EC SPONTANEOUS): TCE epoxide <=> Formate
   note: spontaneous; natural substrates
   ids: KEGG R09145
- no enzyme assigned: 5,6-Dichloro-1,3-cyclohexadiene <=> Chlorobenzene + Cl- + H+
   note: following after R05534; natural substrates
   ids: KEGG R05535
- no enzyme assigned: 5,6-Dichloro-1,3-cyclohexadiene <=> Benzene + 2 Cl-
   note: incomplete reaction (unidentified electron-donor)   following after R05534; natural substrates
   ids: KEGG R05536
-  (EC 1.97.1): Dibromobisphenol A <=> Monobromobisphenol A + Hydrobromic acid
   note: 3,3'-dibromobisphenol A reductive dehalogenase; natural substrates
   ids: KEGG R06878
- salicylate 1-monooxygenase (EC 1.14.13.1): 4-methylsalicylate + NADH + O2 = 1,2-dihydroxy-4-methylbenzene + CO2 + NAD+ + H2O
   note: natural substrates
   ids: KEGG R06939; MetaCyc RXN-10078; BRENDA BS375902
-  (EC 1.2.1); aldehyde dehydrogenase (NAD+) (EC 1.2.1.3) [Homo sapiens ALDH1A1, ALDH1B1, ALDH3A2, ALDH3B2, ALDH7A1, ALDH9A1, ALDH2; Mus musculus Aldh1a1, Aldh1a7, Aldh1b1, Aldh3a2, Aldh3b2, Aldh3b3, Aldh7a1, Aldh9a1, Aldh2; Saccharomyces cerevisiae S288C ALD2, ALD3, HFD1; Arabidopsis thaliana ALDH22A1, ALDH2B4, ALDH2B7, ALDH2C4, ALDH3F1, ALDH3H1, ALDH3I1, ALDH7B4; Bacillus subtilis subsp. subtilis str. 168 ywdH, aldX, dhaS, aldY]; phenylacetaldehyde dehydrogenase (EC 1.2.1.39) [Escherichia coli K-12 feaB]; salicylaldehyde dehydrogenase (EC 1.2.1.65): 1-naphthaldehyde + NAD+ + H2O = 1-naphthoic acid + NADH
   note: 1-naphthaldehyde dehydrogenase; natural substrates
   ids: KEGG R06918; BRENDA BS387018
- no enzyme assigned: 3-Hydroxy-2-naphthoate <=> 2,3-Dihydroxynaphthalene
   note: unclear reaction   incomplete reaction; natural substrates
   ids: KEGG R07696
- no enzyme assigned: 4-Amino-2-hydroxylamino-6-nitrotoluene <=> 2,4-Diamino-6-nitrotoluene
   note: unclear reaction; natural substrates
   ids: KEGG R08049
- no enzyme assigned: 2,4-Diamino-6-nitrotoluene <=> 2,4,6-Triaminotoluene
   note: unclear reaction; natural substrates
   ids: KEGG R08027
- hydrogenase (acceptor) (EC 1.12.99.6) [Escherichia coli K-12 hyaB, hybC, hyaA, hybO]; pyruvate synthase (EC 1.2.7.1); anaerobic carbon-monoxide dehydrogenase (EC 1.2.7.4): 2,4-Diamino-6-nitrotoluene <=> 2,4-Diamino-6-hydroxylaminotoluene
   note: hydrogenase, carbon-monoxide dehydrogenase, pyruvate:ferredoxin oxidoreductase; natural substrates
   ids: KEGG R08034
- no enzyme assigned: 2-Amino-4,6-dinitrotoluene <=> 2-Amino-4-nitrotoluene
   note: unclear reaction; natural substrates
   ids: KEGG R08033
-  (EC 1.7.1): 2-Amino-4,6-dinitrotoluene + 3 NADH + 3 H+ <=> 2,6-Diamino-4-nitrotoluene + 3 NAD+ + 2 H2O
   note: nitroreductase; natural substrates
   ids: KEGG R08044
-  (EC 1.7.1): 2-Amino-4,6-dinitrotoluene + 3 NADH + 3 H+ <=> 2,4-Diamino-6-nitrotoluene + 3 NAD+ + 2 H2O
   note: nitroreductase; natural substrates
   ids: KEGG R08045
-  (EC 1.14): 4,4'-Dihydroxybenzophenone <=> 4-Hydroxyphenyl-4-hydroxybenzoate
   note: 4,4'-dihydroxybenzophenone monooxygenase; natural substrates
   ids: KEGG R09104
- catechol 1,2-dioxygenase (EC 1.13.11.1): tetrachlorocatechol + O2 = cis,cis-tetrachloromuconic acid
   note: natural substrates
   ids: KEGG R09134; BRENDA BS260587